PigH-3-oxo-3-1H-pyrrol-2-yl-propanoate (cpd36492) in ModelSEED biochemistry

formula C21H31N4O10PR2S, charge 0; SMILES *[NH2+][C@@H](COP(=O)([O-])OCC(C)(C)[C@@H](O)C(=O)NCCC(=O)NCCSC(=O)CC(=O)c1ccc[nH]1)C(*)=O

Synonyms: RedN-S-pyrrolyl-beta-ketothioester; [RedN acyl-carrier protein]-pyrrolyl-beta-ketothioester; a 3-oxo-3-(1H-pyrrol-2-yl)propanoyl-[PigH]; a 3-oxo-3-(1H-pyrrol-2-yl)propanoyl-[RedN]

MetaCyc PigH-3-oxo-3-1H-pyrrol-2-yl-propanoate, ReN-3-oxo-3-1H-pyrrol-2-yl-propanoate

Formed in:
- Malonyl-acyl-carrierprotein- + PigJ-pyrrole-2-carboxylate <=> CO2 + ACP + PigH-3-oxo-3-1H-pyrrol-2-yl-propanoate (rxn42099)
- H+ + Malonyl-acyl-carrierprotein- + a [RedX acyl-carrier protein]-(1H-pyrrole-2-carbonyl)-L-cysteine <=> CO2 + L-Cysteine-Desulfurases + PigH-3-oxo-3-1H-pyrrol-2-yl-propanoate (rxn57429)
Consumed in:
- L-Serine + PigH-3-oxo-3-1H-pyrrol-2-yl-propanoate <=> H2O + CO2 + ACP + 4-hydroxy-2,2'-bipyrrole-5-methanol (rxn45655)
- L-Serine + PigH-3-oxo-3-1H-pyrrol-2-yl-propanoate <=> H2O + CO2 + 4-hydroxy-2,2'-bipyrrole-5-methanol + a holo-[RedN acyl-carrier protein/polyketide synthase] (rxn57717)